MNXR171954: reaction in the MetaNetX namespace

Reaction: glyoxal (MNXM11726) + 5-amino-6-(D-ribitylamino)uracil (MNXM1371813) = 5-(2-oxoethylideneamino)-6-(D-ribitylamino)uracil (MNXM151322) + H2O (WATER)
Mass and charge balanced.

The same reaction in each source database:
- Rhea 63208: 5-amino-6-(D-ribitylamino)uracil + glyoxal = 5-(2-oxoethylideneamino)-6-(D-ribitylamino)uracil + H2O
